Pathway: pyridoxine 5'-phosphate biosynthesis
Organism: Escherichia coli O157:H7

Class: Cofactor biosynthesis

Sub-pathway: pyridoxine 5'-phosphate from D-erythrose 4-phosphate
Step 1 of 5: D-erythrose-4-phosphate dehydrogenase, gene epd (Z4266), UniProt P0A9B8, EC 1.2.1.72
  D-erythrose 4-phosphate + NAD(+) + H2O = 4-phospho-D-erythronate + NADH + 2 H(+) [RHEA:12056]
  Location: Cytoplasm
  Evidence for the pathway: by sequence model
Step 2 of 5: Erythronate-4-phosphate dehydrogenase, gene pdxB (Z3582), UniProt Q8XCR0, EC 1.1.1.290
  4-phospho-D-erythronate + NAD(+) = (R)-3-hydroxy-2-oxo-4-phosphooxybutanoate + NADH + H(+) [RHEA:18829]
  Location: Cytoplasm
  Evidence for the pathway: by sequence model
Step 3 of 5: Phosphoserine aminotransferase, gene serC (Z1253), UniProt Q8XEA7, EC 2.6.1.52
  O-phospho-L-serine + 2-oxoglutarate = 3-phosphooxypyruvate + L-glutamate [RHEA:14329]
  4-(phosphooxy)-L-threonine + 2-oxoglutarate = (R)-3-hydroxy-2-oxo-4-phosphooxybutanoate + L-glutamate [RHEA:16573]
  Cofactors: pyridoxal 5'-phosphate
  Location: Cytoplasm
  Evidence for the pathway: by sequence model
Step 4 of 5: 4-hydroxythreonine-4-phosphate dehydrogenase, gene pdxA (Z0061), UniProt P58713, EC 1.1.1.262
  4-(phosphooxy)-L-threonine + NAD(+) = 3-amino-2-oxopropyl phosphate + CO2 + NADH [RHEA:32275]
  Cofactors: Zn(2+), Mg(2+), Co(2+)
  Location: Cytoplasm
  Evidence for the pathway: by sequence model
Step 5 of 5: Pyridoxine 5'-phosphate synthase, gene pdxJ (Z3845), UniProt P0A795, EC 2.6.99.2
  3-amino-2-oxopropyl phosphate + 1-deoxy-D-xylulose 5-phosphate = pyridoxine 5'-phosphate + phosphate + 2 H2O + H(+) [RHEA:15265]
  Location: Cytoplasm
  Function: Catalyzes the complicated ring closure reaction between the two acyclic compounds 1-deoxy-D-xylulose-5-phosphate (DXP) and 3-amino-2-oxopropyl phosphate (1-amino-acetone-3-phosphate or AAP) to form pyridoxine 5'-phosphate (PNP) and inorganic phosphate.
  Evidence for the pathway: by sequence model
